MNXR105567: Amino Acid-Polyamine-Organocation (APC)

Reaction: L-valine (MNXM199) [side 1] + L-tryptophan (MNXM741553) [side 2] = L-valine (MNXM199) [side 2] + L-tryptophan (MNXM741553) [side 1]
Mass and charge balanced. Transport between compartments.
EC numbers: 2.A.3.8.1

The same reaction in each source database:
- BiGG r1614 (Amino Acid-Polyamine-Organocation (APC)): L-Tryptophan [cytosol] + L-Valine [extracellular] = L-Valine [cytosol] + L-Tryptophan [extracellular]
- VMH r1614: L-tryptophan [extracellular] + L-valine [cytosol] => L-tryptophan [cytosol] + L-valine [extracellular]
